Relations of Homo sapiens CNOT2 in Comparative Toxicogenomics Database, through Pathway Commons
Pathway Commons computed the links between genes from records about chemicals. Many just mean that two genes share a chemical or a treatment in the cited papers.

CNOT2 has its state changed by AQP7 [PMID 11972053, 32406909]; AQP9 [PMID 11972053, 19341753, 32406909]; AS3MT [PMID 28537708, 32406909]; CTSL [PMID 23968587, 32406909]; GSTO1 [PMID 16930657, 32406909]; OGA; PNP [PMID 12928150, 19248796, 32406909]; SLCO1B1 [PMID 16479312, 32406909].
CNOT2 is affected by (-)-epigallocatechin 3-gallate [PMID 22079256]; 17beta-estradiol [PMID 19167446]; 2,3,7,8-tetrachlorodibenzodioxine [PMID 21570461, 22298810]; 4,4'-sulfonyldiphenol [PMID 31601247]; 4-phenylbutyric acid [PMID 14583596]; Aroclor 1254 [PMID 16934159, 23650126]; Arsenic Trioxide [PMID 15761015]; CGP 52608 [PMID 28238834]; FR900359 [PMID 37730182]; Manganese [PMID 17175027]; aflatoxin B1 [PMID 27153756]; aristolochic acid A [PMID 33212167]; arsenite(3-) [PMID 32406909]; benzo[a]pyrene diol epoxide I [PMID 19150397, 20382639, 26238291]; bisphenol A [PMID 28505145, 31601247]; butanal [PMID 26079696]; caffeine [PMID 35688186]; cinnamaldehyde [PMID 19524605]; dicrotophos [PMID 28302478]; enzyme inhibitor [PMID 23301498]; formaldehyde [PMID 20655997]; fulvestrant [PMID 31601247]; hexadecanoic acid [PMID 28073184]; hydrogen peroxide [PMID 20044591]; ivermectin [PMID 32959892].
CNOT2 is affected by manganese(II) chloride [PMID 17175027]; methyl methanesulfonate [PMID 23649840]; ochratoxin A [PMID 29098329]; potassium chromate [PMID 22079256]; trichostatin A [PMID 24935251, 28542535]; valproic acid [PMID 17963808, 22083351, 23179753, 25979313, 27188386, 29154799].
CNOT2 is in a complex with G3BP1; RORA.